MNXR158831: 1-Phosphatidylinositol-4-Phosphate 5-Kinase

Reaction: Phosphatidylinositol-3,4,5-trisphosphate (Homo sapiens) (MNXM1103822) + H(+) (MNXM1) + ADP (MNXM40333) = Phosphatidylinositol-3,5-bisphosphate (Homo sapiens) (MNXM1104211) + ATP (MNXM3)
Mass and charge balanced.
Compounds:
- Phosphatidylinositol-3,4,5-trisphosphate (Homo sapiens) (MNXM1103822; biggM:pail345p_hs), C11H13O22P4*2, charge -7, SMILES [*]C(=O)OC[C@H](COP(=O)([O-])O[C@H]1[C@H](O)[C@@H](OP(=O)([O-])[O-])[C@H](OP(=O)([O-])[O-])[C@@H](OP(=O)([O-])[O-])[C@H]1O)OC([*])=O
- H(+) (MNXM1; mnx:PROTON), H, charge 1, SMILES [H+]
- ADP (MNXM40333; chebi:456216), C10H12N5O10P2, charge -3, SMILES NC1=NC=NC2=C1N=CN2[C@@H]1O[C@H](COP(=O)([O-])OP(=O)([O-])[O-])[C@@H](O)[C@H]1O
- Phosphatidylinositol-3,5-bisphosphate (Homo sapiens) (MNXM1104211; biggM:pail35p_hs), C11H14O19P3*2, charge -5, SMILES [*]C(=O)OC[C@H](COP(=O)([O-])O[C@@H]1[C@H](O)[C@H](OP(=O)([O-])[O-])[C@@H](O)[C@H](OP(=O)([O-])[O-])[C@H]1O)OC([*])=O
- ATP (MNXM3; chebi:30616), C10H12N5O13P3, charge -4, SMILES NC1=NC=NC2=C1N=CN2[C@@H]1O[C@H](COP(=O)([O-])OP(=O)([O-])OP(=O)([O-])[O-])[C@@H](O)[C@H]1O

The same reaction in each source database:
- BiGG HMR_6595 (1-Phosphatidylinositol-4-Phosphate 5-Kinase): ADP C10H12N5O10P2 + H+ + Phosphatidylinositol-3,4,5-trisphosphate (Homo sapiens) = ATP C10H12N5O13P3 + Phosphatidylinositol-3,5-bisphosphate (Homo sapiens)
- BiGG RE1957R_1 (1-Phosphatidylinositol-4-Phosphate 5-Kinase): H+ + ADP C10H12N5O10P2 + Phosphatidylinositol-3,4,5-trisphosphate (Homo sapiens) = ATP C10H12N5O13P3 + Phosphatidylinositol-3,5-bisphosphate (Homo sapiens)
